Taurolithocholate sulfate (cpd02286) in ModelSEED biochemistry

formula C26H43NO8S2, charge -2, mass 561.0; SMILES C[C@H](CCC(=O)NCCS(=O)(=O)[O-])[C@H]1CC[C@H]2[C@@H]3CC[C@@H]4C[C@H](OS(=O)(=O)[O-])CC[C@]4(C)[C@H]3CC[C@]12C; InChIKey HSNPMXROZIQAQD-GBURMNQMSA-L

Synonyms: 2-[(24-oxo-3alpha-sulfonatooxy-5beta-cholan-24-yl)amino]ethanesulfonate; 3alpha-Sulfatolithocholyltaurine; 3alpha-sulfatolithocholyltaurine; Taurolithocholic acid 3-sulfate; taurolithocholate 3-sulfate; taurolithocholic acid 3-sulfate; taurolithocholic acid sulfate dianion

KEGG C03642; MetaCyc TAUROLITHOCHOLATE-SULFATE; ChEBI 58301

Formed in:
- H2O [inside] + ATP [inside] + Taurolithocholate sulfate [inside] => ADP [inside] + Phosphate [inside] + H+ [inside] + Taurolithocholate sulfate [outside] (rxn52884)
Consumed in:
- Adenosine 3-5-bisphosphate + H+ + Taurolithocholate sulfate => 3-phosphoadenylylsulfate + Taurolithocholate (rxn02801, EC 2.8.2.14)